MNXR120248: enoyl-[acyl-carrier-protein] reductase (NADH)

Reaction: NADH + a (2E,9Z)-octadeca-2,9-dienoyl-[acp] + H(+) = O-(S-(9Z)-octadecenoylpantetheine-4'-phosphoryl)-L-serine residue + NAD(+)
Mass and charge balanced.
EC numbers: 1.3.1.9 (enoyl-[acyl-carrier-protein] reductase (NADH))

The same reaction in each source database:
- MetaCyc RXN-16628: an oleoyl-[acp] + NAD+ <= a (2E,9Z)-octadeca-2,9-dienoyl-[acp] + NADH + H+
- ModelSEED rxn40498: NAD + Oleoyl-ACPs = NADH + 3 H+ + 2E-9Z-octadeca-2-9-dienoyl-ACPs
